MNXR121480: reaction in the MetaNetX namespace

Reaction: 2-[(2'-methylsulfanyl)pentyl]maleate + 2 H(+) + H2O = 2-(5'-Methylthio)pentylmalic acid
Mass and charge balanced.
Compounds:
- 2-[(2'-methylsulfanyl)pentyl]maleate (MNXM164093; metacycM:CPD-19479), C10H14O4S, charge -2, SMILES CSCCCCC/C(=C/C(=O)[O-])C(=O)[O-]
- H(+) (MNXM1; mnx:PROTON), H, charge 1, SMILES [H+]
- H2O (WATER; mnx:WATER), H2O, charge 0, SMILES [H]O[H]
- 2-(5'-Methylthio)pentylmalic acid (MNXM5448; chebi:80969), C10H18O5S, charge 0, SMILES CSCCCCCC(O)(CC(=O)O)C(=O)O

The same reaction in each source database:
- MetaCyc RXN-18188: 2-[(5'-methylsulfanyl)pentyl]malate <=> 2-[(2'-methylsulfanyl)pentyl]maleate + H2O
- ModelSEED rxn42706: 2-(5'-Methylthio)pentylmalate = H2O + 2-[(2'-methylsulfanyl)pentyl]maleate
